# Cinromide (USAN/INN)
KEGG drug D03513

[Properties]
- Formula: C11H12BrNO
- Exact mass: 253.0102
- Mol weight: 254.12

[Efficacy]
- Anticonvulsant

[Cross-references]
- CAS: 58473-74-8
- PubChem: 17397647
- LigandBox: D03513
- NIKKAJI: J10.294F
